MNXR142496: Hexaprenyldihydroxybenzoate methyltransferase, mitochondrial

Reaction: S-adenosyl-L-homocysteine + ubiquinol-6 = S-adenosyl-L-methionine + 3-demethylubiquinone-9
Not balanced or not checked.
Compounds:
- S-adenosyl-L-homocysteine (MNXM1102167; chebi:57856), C14H20N6O5S, charge 0, SMILES NC1=NC=NC2=C1N=CN2[C@@H]1O[C@H](CSCC[C@H]([NH3+])C(=O)[O-])[C@@H](O)[C@H]1O
- ubiquinol-6 (MNXM5319; chebi:52970), C39H60O4, charge 0, SMILES COC1=C(O)C(C)=C(C/C=C(\C)CC/C=C(\C)CC/C=C(\C)CC/C=C(\C)CC/C=C(\C)CCC=C(C)C)C(O)=C1OC
- S-adenosyl-L-methionine (MNXM1363767; chebi:59789), C15H23N6O5S, charge 1, SMILES C[S+](CC[C@H]([NH3+])C(=O)[O-])C[C@H]1O[C@@H](N2C=NC3=C2N=CN=C3N)[C@H](O)[C@@H]1O
- 3-demethylubiquinone-9 (MNXM1370749; chebi:58417), C53H79O4, charge -1, SMILES COC1=C([O-])C(=O)C(C)=C(C/C=C(\C)CC/C=C(\C)CC/C=C(\C)CC/C=C(\C)CC/C=C(\C)CC/C=C(\C)CC/C=C(\C)CC/C=C(\C)CCC=C(C)C)C1=O

The same reaction in each source database:
- ModelSEED rxn12878 (Hexaprenyldihydroxybenzoate methyltransferase, mitochondrial; COQ3; Hexaprenyldihydroxybenzoate methyltransferase): S-Adenosyl-L-methionine + 3-Demethylubiquinone-9 = S-Adenosyl-homocysteine + Ubiquinol-6
